EC 6.1.1.23, aspartate---tRNAAsn ligase (SABIO-RK enzyme)
Other names: L-aspartate:tRNAAsx ligase (AMP-forming); nondiscriminating aspartyl-tRNA synthetase
Class: Ligases > Forming carbon-oxygen bonds > Ligases forming aminoacyl-tRNA and related compounds

Reactions measured:
- ATP + L-Aspartate + tRNA(Asn) <-> Diphosphate + AMP + L-Aspartyl-tRNA(Asn)
- ATP + L-Aspartate + tRNA(Asp) <-> Diphosphate + AMP + L-Aspartyl-tRNA(Asp)